MNXR190074: Tyrosine 3-monooxygenase

Reaction: 5,6,7,8-tetrahydrobiopterin + O2 + L-tyrosine = L-dopa + (4aS,6R)-4a-hydroxy-L-erythro-5,6,7,8-tetrahydrobiopterin
Mass and charge balanced.
Compounds:
- 5,6,7,8-tetrahydrobiopterin (MNXM1364258; chebi:15372), C9H15N5O3, charge 0, SMILES CC(O)C(O)C1CNC2=C(N1)C(=O)NC(N)=N2
- O2 (MNXM735438; chebi:15379), O2, charge 0, SMILES O=O
- L-tyrosine (MNXM76; chebi:58315), C9H11NO3, charge 0, SMILES [NH3+][C@@H](CC1=CC=C(O)C=C1)C(=O)[O-]
- L-dopa (MNXM279; chebi:57504), C9H11NO4, charge 0, SMILES [NH3+][C@@H](CC1=CC=C(O)C(O)=C1)C(=O)[O-]
- (4aS,6R)-4a-hydroxy-L-erythro-5,6,7,8-tetrahydrobiopterin (MNXM31340; chebi:15642), C9H15N5O4, charge 0, SMILES C[C@H](O)[C@H](O)[C@H]1CNC2=NC(N)=NC(=O)[C@]2(O)N1
EC numbers: 1.14.16.2 (tyrosine 3-monooxygenase)

The same reaction in each source database:
- BiGG TYR3MO2 (Tyrosine 3-monooxygenase): 3,4-Dihydroxy-L-phenylalanine + Tetrahydrobiopterin-4a-carbinolamine = O2 O2 + L-Tyrosine + Tetrahydrobiopterin
- SABIO-RK 7156: L-Tyrosine + O2 + Tetrahydrobiopterin = L-Dopa + 4a-Hydroxytetrahydrobiopterin
